glycine hydroxymethyltransferase
KEGG ortholog K00600
Symbol: glyA, SHMT
EC: 2.1.2.1

## Reactions catalysed
  5,10-Methylenetetrahydrofolate + Glycine + H2O <=> Tetrahydrofolate + L-Serine (R00945)
  L-Serine + 5,6,7,8-Tetrahydromethanopterin <=> 5,10-Methylenetetrahydromethanopterin + Glycine + H2O (R09099)

## Pathways
  Glycine, serine and threonine metabolism (map00260)
  Cyanoamino acid metabolism (map00460)
  Glyoxylate and dicarboxylate metabolism (map00630)
  One carbon pool by folate (map00670)
  Methane metabolism (map00680)
  Metabolic pathways (map01100)
  Biosynthesis of secondary metabolites (map01110)
  Microbial metabolism in diverse environments (map01120)
  Carbon metabolism (map01200)
  Biosynthesis of amino acids (map01230)
  Biosynthesis of cofactors (map01240)
  Antifolate resistance (map01523)
  Folate transport and metabolism (map04981)

## Modules
  C1-unit interconversion, prokaryotes (M00140)
  C1-unit interconversion, eukaryotes (M00141)
  Formaldehyde assimilation, serine pathway (M00346)
  Photorespiration (M00532)
  Betaine degradation, bacteria, betaine => pyruvate (M00975)

## Diseases
  Neurodevelopmental disorder with cardiomyopathy, spasticity, and brain abnormalities (H02918)

## Functional classification
  Enzymes > 2. Transferases > 2.1  Transferring one-carbon groups > 2.1.2  Hydroxymethyl-, formyl- and related transferases > 2.1.2.1  glycine hydroxymethyltransferase

## Genes in model organisms
  Homo sapiens (human): SHMT1, SHMT2
  Mus musculus (house mouse): Shmt2, Shmt1
  Drosophila melanogaster (fruit fly): Shmt
  Caenorhabditis elegans (nematode): mel-32
  Saccharomyces cerevisiae (budding yeast): SHM1, SHM2
  Arabidopsis thaliana (thale cress): SHM6, SHM7, EDA36, SHM4, SHM3, SHM1, SHM2
  Escherichia coli K-12 MG1655: glyA
  Bacillus subtilis subsp. subtilis 168: glyA
  Rattus norvegicus (rat): Shmt1, Shmt2
  Danio rerio (zebrafish): shmt2, shmt1
  Schizosaccharomyces pombe (fission yeast): shm2, shm1
  Oryza sativa japonica (Japanese rice): 4324773, 4334048, 4338868, 4350456, 4352058
  Mycobacterium tuberculosis H37Rv: glyA2, glyA1
  Pseudomonas aeruginosa PAO1: glyA2, glyA3, glyA1
  Synechocystis sp. PCC 6803: gylA

## Cross-references
  COG: COG0112
  GO: 0004372

## References
  Garrow TA et al. Cloning of human cDNAs encoding mitochondrial and cytosolic serine hydroxymethyltransferases and chromosomal localization. J Biol Chem 268:11910-6 (1993) PMID:8505317
